Text mining of the figure suggests these Homo sapiens genes: CD163, FLT3, STAT5B, STAT5A, IFNG, IRAK3, IL2RB, NEDD4, GRB10, TIFA, KCNA3, TGFBR3, ORM1, LCN2, CR1, RNF125, SIGLEC5
Text mining of the figure suggests these Mus musculus genes: Cd163, Flt3, Stat5b, Stat5a, Ifng, Irak3, Il2rb, Nedd4, Tlr5, Grb10, Tifa, Kcna3, Tgfbr3, Orm1, Lcn2, Rnf125

Caption: The functional analysis of the gene expression networks, performed using Ingenuity Pathway Analysis (IPA). This figure illustrates the activation of the cell-mediated immune response network. Genes in green were down-regulated and the in red were up-regulated with respect to the healthy control group. (Numbers are fold changes).
Paper: Peripheral blood RNA gene expression profiling in patients with bacterial meningitis. Margit Lill, et al. Front Neurosci. 2013;7:33. PMC3600829, F4
Pathway figure: Functional analysis of the gene expression networks, performed using Ingenuity Pathway Analysis (IPA)
